Ortholog: WD repeat-containing protein 72
KEGG ortholog K24753
Symbol: WDR72

[Diseases]
- Amelogenesis imperfecta (H00615)

[Functional classification]
- KEGG Orthology (KO) > Brite Hierarchies > Protein families: signaling and cellular processes > Domain-containing proteins not elsewhere classified
- Domain-containing proteins not elsewhere classified > Other domain-containing proteins > WD40 repeat (WDR) domain-containing proteins

[Genes in model organisms]
- Homo sapiens (human): WDR72
- Mus musculus (house mouse): Wdr72
- Rattus norvegicus (rat): Wdr72

[References]
- Katsura KA et al. WDR72 models of structure and function: a stage-specific regulator of enamel mineralization. Matrix Biol 38:48-58 (2014) PMID:25008349
